A compound

Properties
Formula: C28H24O5
Exact mass: 440.1624
Mol weight: 440.49

Classification
Phytochemical compounds > Shikimate / acetate-malonate pathway derived compounds > Stilbenoids > Stilbenoid dimers, stilbenoid oligomers and bis(bibenzyl)s

Name of this compound: Marchantin A
KEGG compound C10270

Cross-references
CAS: 88418-46-6
PubChem: 12456
KNApSAcK: C00002890
NIKKAJI: J373.351C
